decanoyl-CoA:acetyl-CoA C-acyltransferase
KEGG reaction R04742

Equation:
Decanoyl-CoA + Acetyl-CoA <=> CoA + 3-Oxododecanoyl-CoA

Compounds:
- CoA (C00010, C21H36N7O16P3S)
- Acetyl-CoA (C00024, C23H38N7O17P3S)
- 3-Oxododecanoyl-CoA (C05263, C33H56N7O18P3S)
- Decanoyl-CoA (C05274, C31H54N7O17P3S)

Substrate-product pairs:
- CoA / Decanoyl-CoA (RC00004)
- Acetyl-CoA / 3-Oxododecanoyl-CoA (RC00326)

Pathways:
- Fatty acid elongation (map00062)
- Fatty acid degradation (map00071)
- Metabolic pathways (map01100)
- Fatty acid metabolism (map01212)

Modules:
- Fatty acid elongation in mitochondria (M00085)
- beta-Oxidation (M00087)

Enzymes:
- acetyl-CoA C-acyltransferase (EC 2.3.1.16)

Orthologs:
- acetyl-CoA acyltransferase (fadA, fadI, K00632): E. coli fadI, fadA
- acetyl-CoA acyltransferase 2 (ACAA2, K07508): human ACAA2
- acetyl-CoA acyltransferase (HADHB, K07509): human HADHB
- acetyl-CoA acyltransferase 1 (ACAA1, POT1, K07513): human ACAA1; budding yeast POT1; Arabidopsis PKT4, PKT3, KAT5

Cross-references:
- RHEA: 31186
